MNXR153802: 14-methyl-3-oxo-pentadecanoyl-ACP NADP oxidoreductase

Reaction: 14-methyl-3-hydroxy-pentadecanoyl-ACP (MNXM1091617) + NADP(+) (MNXM5) = 14-methyl-3-oxo-pentadecanoyl-ACP (MNXM1091619) + NADPH (MNXM738702)
Not balanced or not checked.
Compounds:
- 14-methyl-3-hydroxy-pentadecanoyl-ACP (MNXM1091617; biggM:14m3hpACP)
- NADP(+) (MNXM5; chebi:58349), C21H25N7O17P3, charge -3, SMILES NC(=O)C1=CC=C[N+]([C@@H]2O[C@H](COP(=O)([O-])OP(=O)([O-])OC[C@H]3O[C@@H](N4C=NC5=C4N=CN=C5N)[C@H](OP(=O)([O-])[O-])[C@@H]3O)[C@@H](O)[C@H]2O)=C1
- 14-methyl-3-oxo-pentadecanoyl-ACP (MNXM1091619; biggM:14m3opACP)
- NADPH (MNXM738702; chebi:57783), C21H26N7O17P3, charge -4, SMILES NC(=O)C1=CN([C@@H]2O[C@H](COP(=O)([O-])OP(=O)([O-])OC[C@H]3O[C@@H](N4C=NC5=C4N=CN=C5N)[C@H](OP(=O)([O-])[O-])[C@@H]3O)[C@@H](O)[C@H]2O)C=CC1

The same reaction in each source database:
- BiGG 14M3OP (14-methyl-3-oxo-pentadecanoyl-ACP NADP oxidoreductase): Nicotinamide adenine dinucleotide phosphate + 14-methyl-3-hydroxy-pentadecanoyl-ACP = H+ + Nicotinamide adenine dinucleotide phosphate - reduced + 14-methyl-3-oxo-pentadecanoyl-ACP
